MNXR103645: RE2272

Reaction: (2R,3R)-2-{[(2R)-2-{[(2R)-2-amino-1-hydroxy-3-(1H-indol-3-yl)propylidene]amino}-1-hydroxypropylidene]amino}-3-hydroxy-N-({[(1R)-1-{[(1S)-1-{[(1R)-1-(C-hydroxycarbonimidoyl)-3-(methylsulfanyl)propyl]-C-hydroxycarbonimidoyl}-2-phenylethyl]-C-hydroxycarbonimidoyl}-2-(1H-imidazol-5-yl)ethyl]-C-hydroxycarbonimidoyl}methyl)butanimidic acid + H(+) + Neuromedin B (1-3) = Neuromedin B + H2O
Mass and charge balanced.

The same reaction in each source database:
- BiGG RE2272C (RE2272): Neuromedin B (1-3) + Neuromedin B (4-10) = H2O H2O + Neuromedin B; Gly-Asn-Leu
- BiGG RE2272L (RE2272): Neuromedin B (1-3) + Neuromedin B (4-10) = H2O H2O + Neuromedin B; Gly-Asn-Leu
- VMH RE2272C: Water + neuromedin B => neuromedin B (1-3) + neuromedin B (4-10)
- VMH RE2272L: Water + neuromedin B => neuromedin B (1-3) + neuromedin B (4-10)
